AECAs pro-apoptotic and pro-inflammatory effects in ECs
Anti-endothelial cell antibodies in pathogenesis of vasculitis. Tian Zhang, et al. Front Immunol. 2025;16(NA). PMC12075250, F2

AECAs pro-apoptotic and pro-inflammatory effects in ECs. On the left, AECAs regulate mitochondrial pathway-mediated apoptosis through NO and HSP60 production. When ECs are injured, HSP60 is located on the plasma membrane and separated from Bax. With the decrease of HSP60, Bax moves from the cytoplasm to the mitochondria and is accompanied by the release of Cytoc, which activates caspase-3 and induces apoptosis in ECs. FcγRШ mediates NK cells, binds to AECAs and directly kills antibody-linked target cells. AECAs causes ECs apoptosis through Fas/FasL interaction. Upon binding of Fas to its cognate ligand FasL, Fas is recruited in the cytoplasm via the death domain of the intracellular FADD and caspase-8-associated Fas, forming a death-inducing signaling complex consisting of Fas, FADD and caspase-8, which activates caspase-3 and ultimately leads to apoptosis. On the right, AECAs interact with ECs antigens and activate IKK. Activated IKK phosphorylates IκB protein and induces ubiquitination and degradation of IκB, which subsequently leads to NF-κB activation. After NF-κB translocation into the nucleus, the expression of IL-1, TNF-α, ICAM-1 and VCAM-1 is upregulated (AECAs, anti-endothelial cell antibodies; ECs, endothelial cells; NO, nitric oxide; HSP60, heat shock protein 60; NK, Natural Killer; IκB, inhibitor of NF-κB; IKK, IκB Kinase; Fas, factor associated suicide; FasL, Fas ligand; FADD, Fas-associating protein with a novel death domain; IL-1, Interleukin-1; TNF-α, tumor necrosis factor-α; ICAM-1, intercellular cell adhesion molecule-1; VCAM-1, vascular cell adhesion molecule-1)

Automatic matches of the figure's words to Homo sapiens gene names (unchecked): BAX, FAS, FADD, ICAM1, VCAM1
